2-oxothiazolidine-4-carboxylic acid
Mus musculus, Comparative Toxicogenomics Database, MeSH C029536

Interactions in context:
- 2-oxothiazolidine-4-carboxylic acid inhibits the reaction [hydroxyethyl methacrylate inhibits the reaction [Lipopolysaccharides results in increased secretion of IL1B protein]] (PMID 28188892)
- [Lipopolysaccharides co-treated with 2-oxothiazolidine-4-carboxylic acid] results in increased secretion of IL1B protein (PMID 28188892)

Effects on cell and tissue processes:
- 2-oxothiazolidine-4-carboxylic acid promotes the reaction [Mitogens results in increased lymphocyte activation], in Lymphocytes, Cells, Cultured (PMID 3742607)
- 2-oxothiazolidine-4-carboxylic acid inhibits the reaction [Cocaine results in increased vasodilation], in Embryo, Mammalian (PMID 8059426)
